Increased, Chloride conductance
Key event 761, AOP-Wiki

Level of organisation: Cellular
Cell type: neuron
Component: process chloride transmembrane transport (GO:1902476), object chloride (CHEBI:17996), action increased
Upstream events: Activation, Glutamate-gated chloride channel; Activation, ionotropic GABA Receptor chloride channel; Activation, Glutamate-gated chloride channels
Downstream events: hyperpolarisation, neuron; Increased, Neuronal synaptic inhibition

Part of:
- Glutamate-gated chloride channel activation leading to acute mortality (AOP 113, as key event)
- Ionotropic gamma-aminobutyric acid receptor activation mediated neurotransmission inhibition leading to mortality (AOP 160, as key event)
- Glutamate-gated chloride channel activation leading to neurotransmission inhibition associated mortality (AOP 161, as key event)